Non-dystrophic myotonia
KEGG disease H01780
Category: Nervous system disease; Musculoskeletal disease

Non-dystrophic myotonias are rare diseases caused by mutations in key skeletal muscle ion channels. The major clinical manifestation is muscle stiffness as a consequence of the myotonia. Additional common symptoms include pain, weakness and fatigue. They are considered to be distinct from myotonic dystrophy because of the absence of progressive weakness and systemic features. Non-dystrophic myotonias include myotonia congenita, paramyotonia congenita, and sodium channel myotonias.

[Genes]
CLCN1 (chloride voltage-gated channel 1)
SCN4A (sodium voltage-gated channel alpha subunit 4)

[Subgroups]
Myotonia congenita
Paramyotonia congenita
Sodium channel myotonia

[Classification]
Human diseases in ICD-11 classification > 08 Diseases of the nervous system > Diseases of neuromuscular junction or muscle > Primary disorders of muscles > 8C71  Myotonic disorders

[Cross-references]
ICD-11: 8C71.Y
MeSH: D020967 D009224
OMIM: 160800 255700 168300 608390

[References]
Matthews E et al. The non-dystrophic myotonias: molecular pathogenesis, diagnosis and treatment. Brain 133:9-22 (2010) doi:10.1093/brain/awp294
Trivedi JR et al. Non-dystrophic myotonia: prospective study of objective and patient reported outcomes. Brain 136:2189-200 (2013) doi:10.1093/brain/awt133
